Equation: (S)-malate + ATP + CoA = (S)-malyl-CoA + ADP + phosphate
Left side:
- (S)-malate [(S)-malate(2−)]: CHEBI:15589; formula C4H4O5, charge -2; SMILES O=C([O-])C[C@H](O)C(=O)[O-]
- ATP [ATP(4−)]: CHEBI:30616; formula C10H12N5O13P3, charge -4; SMILES Nc1ncnc2c1ncn2[C@@H]1O[C@H](COP(=O)([O-])OP(=O)([O-])OP(=O)([O-])[O-])[C@@H](O)[C@H]1O
- CoA [coenzyme A(4−)]: CHEBI:57287; formula C21H32N7O16P3S, charge -4; SMILES CC(C)(COP(=O)([O-])OP(=O)([O-])OC[C@H]1O[C@@H](n2cnc3c(N)ncnc32)[C@H](O)[C@@H]1OP(=O)([O-])[O-])[C@@H](O)C(=O)NCCC(=O)NCCS
Right side:
- (S)-malyl-CoA [(3S)-3-carboxy-3-hydroxypropanoyl-CoA(5−)]: CHEBI:57317; formula C25H35N7O20P3S, charge -5; SMILES CC(C)(COP(=O)([O-])OP(=O)([O-])OC[C@H]1O[C@@H](n2cnc3c(N)ncnc32)[C@H](O)[C@@H]1OP(=O)([O-])[O-])[C@@H](O)C(=O)NCCC(=O)NCCSC(=O)C[C@H](O)C(=O)[O-]
- ADP [ADP(3−)]: CHEBI:456216; formula C10H12N5O10P2, charge -3; SMILES Nc1ncnc2c1ncn2[C@@H]1O[C@H](COP(=O)([O-])OP(=O)([O-])[O-])[C@@H](O)[C@H]1O
- phosphate [hydrogenphosphate]: CHEBI:43474; formula HO4P, charge -2; SMILES O=P([O-])([O-])O
Reaction SMILES (left to right): O=C([O-])C[C@H](O)C(=O)[O-].NC1=NC=NC2=C1N=CN2[C@@H]1O[C@H](COP(=O)([O-])OP(=O)([O-])OP(=O)([O-])[O-])[C@@H](O)[C@H]1O.CC(C)(COP(=O)([O-])OP(=O)([O-])OC[C@H]1O[C@@H](N2C=NC3=C2N=CN=C3N)[C@H](O)[C@@H]1OP(=O)([O-])[O-])[C@@H](O)C(=O)NCCC(=O)NCCS>>CC(C)(COP(=O)([O-])OP(=O)([O-])OC[C@H]1O[C@@H](N2C=NC3=C2N=CN=C3N)[C@H](O)[C@@H]1OP(=O)([O-])[O-])[C@@H](O)C(=O)NCCC(=O)NCCSC(=O)C[C@H](O)C(=O)[O-].NC1=NC=NC2=C1N=CN2[C@@H]1O[C@H](COP(=O)([O-])OP(=O)([O-])[O-])[C@@H](O)[C@H]1O.O=P([O-])([O-])O
Status: approved, chemically balanced.

Enzymes curated in Swiss-Prot (17 proteins, 11 organisms):
- Homo sapiens (Human): SUCLG1 (P53597; experimental; PMID:40108300); SUCLA2 (Q9P2R7; experimental; PMID:40108300)
- Bos taurus (Bovine): SUCLA2 (Q148D5; by sequence model); SUCLG1 (Q58DR8; by sequence model)
- Canis lupus familiaris (Dog) (Canis familiaris): SUCLA2 (P99507; by sequence model)
- Columba livia (Rock dove): SUCLG1 (Q9YGD2; by sequence model); SUCLA2 (Q9YI37; by sequence model)
- Macaca fascicularis (Crab-eating macaque) (Cynomolgus monkey): SUCLA2 (Q4R517; by sequence model)
- Mesocricetus auratus (Golden hamster): Sucla2 (P86226; by sequence model)
- Mesorhizobium japonicum (strain LMG 29417 / CECT 9101 / MAFF 303099) (Mesorhizobium loti (strain MAFF 303099)): mtkA (Q98KT9)
- Methylorubrum extorquens (strain ATCC 14718 / DSM 1338 / JCM 2805 / NCIMB 9133 / AM1) (Methylobacterium extorquens): mtkA (P53594); mtkB (P53595)
- Mus musculus (Mouse): Suclg1 (Q9WUM5; by sequence model); Sucla2 (Q9Z2I9; by sequence model)
- Rattus norvegicus (Rat): Suclg1 (P13086; by sequence model)
- Sus scrofa (Pig): SUCLG1 (O19069; by sequence model); SUCLA2 (O97580; by sequence model)

Literature: PMID:40108300, PMID:7573958, PMID:6833230

Enzyme classification: EC 6.2.1.9, malate--CoA ligase
Gene Ontology function: GO:0050074 malate-CoA ligase activity
Cross-references: MetaCyc MALATE--COA-LIGASE-RXN; KEGG R01256
Rhea entry RHEA:26193.
